IMP biosynthesis via de novo pathway in Xylella fastidiosa (strain M12)

Class: Purine metabolism

Sub-pathway: 5-amino-1-(5-phospho-D-ribosyl)imidazole-4-carboxamide from 5-amino-1-(5-phospho-D-ribosyl)imidazole-4-carboxylate
Step 1 of 2: Phosphoribosylaminoimidazole-succinocarboxamide synthase, gene purC (Xfasm12_0175), UniProt B0U1N3, EC 6.3.2.6
  5-amino-1-(5-phospho-D-ribosyl)imidazole-4-carboxylate + L-aspartate + ATP = (2S)-2-[5-amino-1-(5-phospho-beta-D-ribosyl)imidazole-4-carboxamido]succinate + ADP + phosphate + 2 H(+) [RHEA:22628]
  Evidence for the pathway: by sequence model

Sub-pathway: 5-formamido-1-(5-phospho-D-ribosyl)imidazole-4-carboxamide from 5-amino-1-(5-phospho-D-ribosyl)imidazole-4-carboxamide (10-formyl THF route)
Step 1 of 1: Bifunctional purine biosynthesis protein PurH, gene purH (Xfasm12_0998), UniProt B0U7A0, EC 2.1.2.3, 3.5.4.10
  (6R)-10-formyltetrahydrofolate + 5-amino-1-(5-phospho-beta-D-ribosyl)imidazole-4-carboxamide = 5-formamido-1-(5-phospho-D-ribosyl)imidazole-4-carboxamide + (6S)-5,6,7,8-tetrahydrofolate [RHEA:22192]
  IMP + H2O = 5-formamido-1-(5-phospho-D-ribosyl)imidazole-4-carboxamide [RHEA:18445]
  Evidence for the pathway: by sequence model

Sub-pathway: IMP from 5-formamido-1-(5-phospho-D-ribosyl)imidazole-4-carboxamide
Step 1 of 1: Bifunctional purine biosynthesis protein PurH, gene purH (Xfasm12_0998), UniProt B0U7A0, EC 2.1.2.3, 3.5.4.10
  (6R)-10-formyltetrahydrofolate + 5-amino-1-(5-phospho-beta-D-ribosyl)imidazole-4-carboxamide = 5-formamido-1-(5-phospho-D-ribosyl)imidazole-4-carboxamide + (6S)-5,6,7,8-tetrahydrofolate [RHEA:22192]
  IMP + H2O = 5-formamido-1-(5-phospho-D-ribosyl)imidazole-4-carboxamide [RHEA:18445]
  Evidence for the pathway: by sequence model
